KitReceptor
Source: NetPath, through Pathway Commons. Organism: Homo sapiens.
Genes (73): ABL1, ACTR2, AKT1, BAD, BTK, CBL, CBLB, CLTC, CRK, CRKL, CSF2RB, DOK1, ELK1, EP300, EPOR, FES, FGR, FOXO3, FYN, GAB2, GRAP, GRB10, GRB2, GRB7, GSK3A, HCK, HRAS, IL7R, INPP5D, JAK2, JAK3, KIT, KITLG, LYN, MAD2L1, MAPK1, MATK, MITF, MPDZ, PIK3CA, PIK3R1, PIK3R2, PLCG1, PRKCA, PRKCB, PTPN11, PTPN6, PTPRU, RAF1, RASA1, RPS6KA1, SH2B2, SH2B3, SH3KBP1, SHC1, SOCS1, SOCS4, SOCS5, SOCS6, SOS1, SPRED1, SPRED2, SRC, STAP1, STAT1, STAT5A, STAT5B, TEC, TNFRSF10A, VAV1, WAS, WIPF1, YES1
The pairs below are inferred automatically from reactions and complexes. Any citations are for those, not for the pair itself.

Network:
- AKT1 changes the state of BAD [PMID 9346240, 9381178, 9580112, 9636168, 9651683, 10082559 and 121 more]; FOXO3 [PMID 10102273, 10358075, 10910908, 10995739, 11154281, 11875118 and 90 more].
- FYN changes the state of KIT [PMID 12374739, 12878163].
- KIT changes the state of PIK3R1 [PMID 7520444, 12356726, 15308671]; STAT1, STAT5A, STAT5B [PMID 9153303, 9355737, 10358045, 11369651, 12481435, 15007386 and 7 more]; VAV1 [PMID 1374684, 1381348, 1381360, 2466336, 2833705, 7543144 and 137 more].
- LYN changes the state of KIT [PMID 11825908, 12878163].
- MAPK1 changes the state of ELK1 [PMID 7588619, 7889942, 8007980, 8262053, 8386592, 8477450 and 45 more].
- PRKCA changes the state of KIT [PMID 7509796, 7520444, 7539802, 7693453, 9038210, 10377264 and 8 more].
- SRC changes the state of KIT [PMID 12878163].
- AKT1 controls phosphorylation of BAD [PMID 9346240, 9381178, 9580112, 9636168, 9651683, 10082559 and 118 more]; FOXO3 [PMID 10102273, 10358075, 10910908, 10995739, 11154281, 11875118 and 88 more]; GSK3A [PMID 8524413, 9478990, 10385529, 10716737, 11035810, 11085518 and 99 more].
- FYN controls phosphorylation of FES [PMID 19892014]; KIT [PMID 12374739].
- KIT controls phosphorylation of PIK3R1, PIK3R2 [PMID 7520444, 15308671]; SPRED1, SPRED2 [PMID 12646235]; STAT1 [PMID 9153303, 9355737]; STAT5A, STAT5B [PMID 9153303, 10358045]; VAV1 [PMID 1381360, 9799234, 10022833, 12829242].
- LYN controls phosphorylation of DOK1 [PMID 11071635, 11489946, 11825908, 11841937, 16537894]; KIT [PMID 11825908].
- MAPK1 controls phosphorylation of ELK1 [PMID 7588619, 7889942, 8007980, 8262053, 8386592, 8477450 and 42 more]; MITF [PMID 1698554, 2457811, 2458842, 7536655, 8695840, 9199364 and 20 more].
- PRKCA controls phosphorylation of KIT [PMID 7509796, 7539802, 7693453, 9038210, 10377264, 12824176 and 5 more].
- PRKCB controls phosphorylation of KIT [PMID 7693453].
- RPS6KA1 controls phosphorylation of MITF [PMID 7536655, 8695840, 9199364, 9440696, 9655813, 9660747 and 11 more].
- SRC controls phosphorylation of KIT [PMID 12878163].
- TEC controls phosphorylation of DOK1 [PMID 10823839, 11071635, 11825908].
- Found in complexes with one another: DOK1, LYN, TEC.
- Found in complexes with one another: DOK1, PIK3R1, PIK3R2.
- Found in complexes with one another: DOK1, INPP5D.
- Found in complexes with one another: DOK1, KIT.
- Found in complexes with one another: DOK1, PLCG1.
- Found in complexes with one another: DOK1, YES1.
- Found in complexes with one another: CBL, CRKL, PIK3R2 [PMID 11804588].
- Found in complexes with one another: CBL, CBLB.
- Found in complexes with one another: CBL, GRB2 [PMID 9489702, 9716598, 11071869, 15782196].
- Found in complexes with one another: CBL, KIT.
- Found in complexes with one another: JAK3, KIT.
- Found in complexes with one another: KIT, SHC1.
- Found in complexes with one another: CRK, PIK3R1 [PMID 11071869].
- Found in complexes with one another: CBLB, SH3KBP1 [PMID 12177062, 12218189].
- Found in complexes with one another: ACTR2, WIPF1.
- ABL1 interacts with DOK1 [PMID 9008161, 9822717, 10567556, 10688886, 11071635, 19823681 and 1 more].
- ACTR2 interacts with WAS [PMID 11052943, 12769847, 19643989, 35768435].
- AKT1 interacts with BAD [PMID 9381178, 9651683, 10358075, 11500364, 11994280, 15722337 and 5 more]; GRB10 [PMID 11809791, 15722337].
- BTK interacts with KIT, TNFRSF10A [PMID 15007095].
- CBL interacts with CRKL [PMID 7545163, 8524328, 8621483, 8626543, 8662998, 8943292 and 34 more]; GRB2 [PMID 7537740, 7544353, 7592693, 7642581, 7791764, 8083187 and 68 more]; KIT [PMID 8950973, 9092574, 15315962, 16780420, 17904548, 25737303]; PIK3R1 [PMID 7499208, 7544353, 7642581, 7791764, 8612729, 8621719 and 52 more]; PIK3R2 [PMID 7499208, 7629144, 8621719, 8662998, 8995358, 9092574 and 11 more]; SHC1 [PMID 8621719, 8662998, 8950973, 9434624, 9461587, 9541596 and 6 more].
- CBLB interacts with KIT [PMID 12177062, 15315962].
- CLTC interacts with KIT [PMID 9374546, 10477727].
- CRK interacts with KIT [PMID 9092574, 9233773, 12878163, 24728074]; PIK3R1 [PMID 10962563, 11071869, 11418612, 12878163, 19380743, 25241761 and 1 more].
- CRKL interacts with DOK1 [PMID 9822717, 11071635, 11553620, 25814554]; KIT [PMID 9092574, 11071635]; PIK3R1 [PMID 9092574, 9461587, 11418612, 16135792, 16982329, 23397142 and 1 more]; PIK3R2 [PMID 9092574, 9461587, 11553620].
- CSF2RB interacts with KIT [PMID 15308671].
- DOK1 interacts with FES, HCK, PIK3R2, YES1 [PMID 11071635]; FGR, PIK3R1, SRC [PMID 11071635, 22974441]; INPP5D [PMID 10822173, 11071635, 15151996]; KIT, LYN [PMID 11071635, 11825908]; PLCG1 [PMID 7536744, 11071635]; RASA1 [PMID 9008161, 9478921, 9822717, 10640270, 10688886, 10799545 and 5 more]; SHC1 [PMID 10822173, 11071635, 22974441].
- EP300 interacts with MITF [PMID 9660747].
- EPOR interacts with KIT [PMID 7545788, 11124255].
- FES interacts with KIT [PMID 19892014, 24728074].
- FYN interacts with KIT [PMID 9038210, 9799234, 12374739, 14647465].
- GAB2 interacts with PTPN11 [PMID 8596638, 9660791, 9885561, 10068651, 10391903, 10788507 and 24 more].
- GRAP interacts with KIT [PMID 8647802].
- GRB10 interacts with KIT [PMID 11809791].
- GRB2 interacts with KIT [PMID 7520444, 7523381, 7523859, 8647802, 8950973, 10022833 and 5 more]; PTPN11 [PMID 7522233, 7523381, 7534299, 8041791, 8647120, 8702859 and 32 more]; SHC1 [PMID 7505797, 7514169, 7515480, 7516467, 7524086, 7529871 and 115 more]; SOCS1 [PMID 10022833, 14551136, 29991678]; SOS1 [PMID 7510700, 7514169, 7516467, 7527391, 7559490, 7628388 and 64 more].
- GRB7 interacts with KIT [PMID 10377264, 12444928, 24728074].
- HCK interacts with KIT [PMID 11071635, 24728074].
- HRAS interacts with RAF1 [PMID 7523381, 7862125, 7969158, 8332187, 8332195, 8530446 and 49 more].
- IL7R interacts with KIT [PMID 17554063].
- INPP5D interacts with KIT [PMID 11071635].
- JAK2 interacts with KIT [PMID 7527392, 8611693, 9355737].
- JAK3 interacts with PLCG1 [PMID 17554063].
- KIT interacts with KITLG [PMID 1375232, 1379243, 7680037, 17662946]; LYN [PMID 9341198, 11071635, 11825908, 24728074]; MAD2L1 [PMID 17038523]; MATK [PMID 7536744, 9038210]; MPDZ [PMID 11018522]; PIK3CA [PMID 7520444, 7691885]; PIK3R1 [PMID 1382595, 7509796, 7520444, 7537096, 9092574, 9233773 and 8 more]; PIK3R2 [PMID 7509796, 7537096, 9092574, 10022833, 11071635, 24728074]; PLCG1 [PMID 7520444, 7536744, 7537096, 10022833, 11071635, 14647465 and 3 more]; PTPN11 [PMID 7523381, 9528781, 12444928, 24728074]; PTPN6 [PMID 7684496, 9528781, 12614164]; PTPRU [PMID 10397721]; RASA1, YES1 [PMID 11071635, 24728074]; SH2B2 [PMID 10872802, 12444928]; SH2B3 [PMID 11805142, 14612394, 18588518, 24728074]; SH3KBP1 [PMID 12177062]; SOCS1 [PMID 10022833, 14707129, 29991678]; SOCS4 [PMID 14707129]; SOCS5 [PMID 14707129, 24728074]; SOCS6 [PMID 14707129, 21030588, 24728074, 33712005]; SPRED1 [PMID 11493923, 12646235]; SPRED2 [PMID 12646235, 14981116]; SRC [PMID 7520444, 10523831, 12444928, 12878163, 24728074]; STAP1 [PMID 10679268, 24728074]; STAT1 [PMID 9355737, 10358045, 25241761]; STAT5A [PMID 10358045]; STAT5B [PMID 10358045, 17554063]; TEC [PMID 7526158, 11071635, 11825908, 24728074].
- LYN interacts with TEC [PMID 8621063, 11071635].
- PIK3R1 interacts with SRC [PMID 7499252, 10487518, 12210743, 12393736, 16230374, 17043237 and 8 more].
- SHC1 interacts with SOS1 [PMID 7520523, 7559490, 7760801, 8021500, 8235613, 8490966 and 16 more]; TEC [PMID 11825908, 19380743].
- SOCS1 interacts with VAV1 [PMID 10022833, 10747851, 29991678].
- STAT1 interacts with STAT5A [PMID 10358045, 25241761]; STAT5B [PMID 10358045].
- STAT5A interacts with STAT5B [PMID 8702919, 9162035, 9398404, 9528750, 10358045, 10537136 and 3 more].
- WAS interacts with WIPF1 [PMID 9405671, 9694849, 10202051, 12504004, 12591280, 16055720 and 9 more].